Pathway: gluconeogenesis
Organism: Priestia megaterium (strain DSM 319 / IMG 1521) (Bacillus megaterium)

Class: Carbohydrate biosynthesis

Member: Triosephosphate isomerase, gene tpiA (BMD_5036), UniProt P35144, EC 5.3.1.1
  D-glyceraldehyde 3-phosphate = dihydroxyacetone phosphate [RHEA:18585]
  Location: Cytoplasm
  Function: Involved in the gluconeogenesis. Catalyzes stereospecifically the conversion of dihydroxyacetone phosphate (DHAP) to D-glyceraldehyde-3-phosphate (G3P).
  Evidence for the pathway: by sequence model
